Curated chemical-gene interactions, Comparative Toxicogenomics Database
Organism: Sus scrofa

The compound results in decreased activity of protein:
- ATP1A1 (PMID 28438630)

The compound results in decreased cleavage of protein:
- CASP3 (PMID 28438630)

Effects on cell and tissue processes:
- the compound results in decreased induction by virus of host apoptotic process, in Testis, Epithelial Cells, Cell Line (PMID 28438630)
- the compound results in decreased positive regulation of viral life cycle, in Testis, Epithelial Cells, Cell Line (PMID 28438630)

Compound: reevesioside A (MeSH C000591895)
